# Sec23b (SEC23 homolog B, COPII coat complex component)

Organism: Mus musculus
Source: PhosphoSitePlus regulatory sites

Modified sites with a known effect (1):
- K81 ubiquitylation: CQVDYRAkLWACNFC | domain zf-Sec23_Sec24 | function: molecular association, regulation; intracellular localization | note: association of COPII components and subsequent protein ER-to-Golgi trafficking, regulatory effects on periodontal inflammation | PMID 37639212

Protein type: Vesicle
UniProt: Q9D662
